Organism: Pseudomonas aeruginosa PAO1
Location: Unknown
Specific function: transferase activity, peptidoglycan L,D-transpeptidase activity, cysteine-type peptidase activity

Protein: conserved hypothetical protein (PA2854); also called erfK